EC 2.8.3.24: (R)-2-hydroxy-4-methylpentanoate CoA-transferase

Reaction catalysed:
- 4-methylpentanoyl-CoA + (2R)-hydroxy-4-methylpentanoate = (R)-2-hydroxy-4-methylpentanoyl-CoA + 4-methylpentanoate
Comments:
- The enzyme, characterized from the bacterium Peptoclostridium difficile, participates in an L-leucine fermentation pathway.
- The reaction proceeds via formation of a covalent anhydride intermediate between a conserved aspartate residue and the acyl group of the CoA thioester substrate.
Class: Transferases (EC 2.-.-.-) > Transferring sulfur-containing groups (EC 2.8.-.-) > CoA-transferases (EC 2.8.3.-)
Rhea reactions: 4-methylpentanoyl-CoA + (2R)-hydroxy-4-methylpentanoate = (R)-2-hydroxy-4-methylpentanoyl-CoA + 4-methylpentanoate (RHEA:49440)
Pathways recorded on its proteins:
- Amino-acid degradation; L-leucine degradation (1)

Swiss-Prot proteins (1 in 1 organisms):
- Clostridioides difficile (Peptoclostridium difficile): hadA (Q5U921)
